Receptor: SSTR3
Organism: Homo sapiens
Protein name: Somatostatin receptor type 3

Ligands in cell-cell communication lists:
- CORT (Cortistatin): listed by Baccin 2019 (via LIANA), CellChatDB (via LIANA), CellChatDB v2, CellPhoneDB v5, CellTalkDB, Cellinker (via LIANA), ConnectomeDB2025, EMBRACE (via LIANA), Guide to Pharmacology (via LIANA), HPMR (via LIANA), LIANA consensus, LRdb, NeuronChatDB, NicheNet v1, NicheNet v2, OmniPath ligrecextra, Pavlicev 2017, Qiao 2014, Ramilowski 2015, connectomeDB2020, iTALK; SOMATOSTATIN signalling; secreted signaling; KEGG: hsa04080; Signaling by Somatostatin; ligand-receptor; Neuropeptide; secreted ligand; literature supported; stimulation; PMID 10598788, 9125122, 9650799, 15333679, 9205124
- SST (Somatostatin): listed by Baccin 2019 (via LIANA), CellCall (via LIANA), CellChatDB (via LIANA), CellChatDB v2, CellPhoneDB v5, CellTalkDB, Cellinker (via LIANA), ConnectomeDB2025, EMBRACE (via LIANA), Guide to Pharmacology (via LIANA), LIANA consensus, LRdb, NeuronChatDB, NicheNet v1, NicheNet v2, OmniPath ligrecextra, Pavlicev 2017, Qiao 2014, Ramilowski 2015, connectomeDB2020, iTALK; SOMATOSTATIN signalling; secreted signaling; KEGG: hsa04080; Signaling by Somatostatin; ligand-receptor; Neuropeptide; secreted ligand; literature supported; stimulation; PMID 9784130, 8769372, 9650799, 10598788, 15333679, 7988476, 11520208, 9724791, 8097479, 9600011, 1337145
- AGT (Angiotensinogen): listed by NicheNet v1; predicted
- ANXA1 (Annexin A1): listed by NicheNet v1; predicted
- APLN (Apelin): listed by NicheNet v1; predicted
- APP (Amyloid-beta precursor protein): listed by NicheNet v1; predicted
- C3 (Complement C3): listed by NicheNet v1; predicted
- C5 (Complement C5): listed by NicheNet v1; predicted
- CCL19 (C-C motif chemokine 19): listed by NicheNet v1; predicted
- CCL20 (C-C motif chemokine 20): listed by NicheNet v1; predicted
- CCL21 (C-C motif chemokine 21): listed by NicheNet v1; predicted
- CCL25 (C-C motif chemokine 25): listed by NicheNet v1; predicted
- CCL27 (C-C motif chemokine 27): listed by NicheNet v1; predicted
- CCL28 (C-C motif chemokine 28): listed by NicheNet v1; predicted
- CCL5 (C-C motif chemokine 5): listed by NicheNet v1; predicted
- CXCL10 (C-X-C motif chemokine 10): listed by NicheNet v1; predicted
- CXCL11 (C-X-C motif chemokine 11): listed by NicheNet v1; predicted
- CXCL12 (Stromal cell-derived factor 1): listed by NicheNet v1; predicted
- CXCL13 (C-X-C motif chemokine 13): listed by NicheNet v1; predicted
- CXCL16 (C-X-C motif chemokine 16): listed by NicheNet v1; predicted
- CXCL2 (C-X-C motif chemokine 2): listed by NicheNet v1; predicted
- CXCL3 (C-X-C motif chemokine 3): listed by NicheNet v1; predicted
- CXCL5 (C-X-C motif chemokine 5): listed by NicheNet v1; predicted
- CXCL6 (C-X-C motif chemokine 6): listed by NicheNet v1; predicted
- CXCL9 (C-X-C motif chemokine 9): listed by NicheNet v1; predicted
- GAL (Galanin peptides): listed by NicheNet v1; predicted
- HEBP1 (Heme-binding protein 1): listed by NicheNet v1; predicted
- INSL5 (Insulin-like peptide INSL5): listed by NicheNet v1; predicted
- KNG1 (Kininogen-1): listed by NicheNet v1; predicted
- NMS (Neuromedin-S): listed by NicheNet v1; predicted
- NMU (Neuromedin-U): listed by NicheNet v1; predicted
- NPB (Neuropeptide B): listed by NicheNet v1; predicted
- NPW (Neuropeptide W): listed by NicheNet v1; predicted
- NPY (Pro-neuropeptide Y): listed by NicheNet v1; predicted
- PDYN (Proenkephalin-B): listed by NicheNet v1; predicted
- PENK (Proenkephalin-A): listed by NicheNet v1; predicted
- PF4 (Platelet factor 4): listed by NicheNet v1; predicted
- PMCH (Pro-MCH): listed by NicheNet v1; predicted
- PNOC (Prepronociceptin): listed by NicheNet v1; predicted
- POMC (Pro-opiomelanocortin): listed by NicheNet v1; predicted
- PPBP (Platelet basic protein): listed by NicheNet v1; predicted
- PPY (Pancreatic polypeptide prohormone): listed by NicheNet v1; predicted
- PYY (Peptide YY): listed by NicheNet v1; predicted
- RLN3 (Relaxin-3): listed by NicheNet v1; predicted
- SAA1 (Serum amyloid A-1 protein): listed by NicheNet v1; predicted